Reaction class: C1x-C5x:*-O5x:C2y+C8y-C2y+C8y
KEGG reaction class RC01675 (atom-type changes at the reaction centre, the different atoms and the matched atoms)

Substrate-product pairs:
6-Deoxydihydrokalafungin / Dihydrokalafungin

Reactions:
6-Deoxydihydrokalafungin + Oxygen <=> Dihydrokalafungin + H2O (R06696)
6-Deoxydihydrokalafungin + Reduced FMN + Oxygen <=> Dihydrokalafungin + FMN + H2O (R09314)

Pathways:
Biosynthesis of type II polyketide products (rn01057)

Orthologs:
two-component flavin-dependent monooxygenase [EC:1.14.14.-] (K14630)
C-6 monooxygenase (K14632)
